Reaction: D-glucose 6-phosphate + 4-methylumbelliferone = 4-Methylumbelliferyl-beta-D-glucopyranoside 6-phosphate + H2O
Not balanced or not checked.
Compounds:
- D-glucose 6-phosphate (MNXM1364111; chebi:61548), C6H11O9P, charge -2, SMILES O=P([O-])([O-])OC[C@H]1OC(O)[C@H](O)[C@@H](O)[C@@H]1O
- 4-methylumbelliferone (MNXM3866; chebi:17224), C10H8O3, charge 0, SMILES CC1=CC(=O)OC2=C1C=CC(O)=C2
- 4-Methylumbelliferyl-beta-D-glucopyranoside 6-phosphate (MNXM166436; sabiorkM:28515)
- H2O (WATER; mnx:WATER), H2O, charge 0, SMILES [H]O[H]

The same reaction in each source database:
- SABIO-RK: H2O + 4-Methylumbelliferyl-beta-D-glucopyranoside 6-phosphate = D-Glucose 6-phosphate + 4-Methylumbelliferone

Names: 6-phospho-beta-glucosidase
EC numbers: 3.2.1.86 (6-phospho-beta-glucosidase)
Source identifiers: SABIO-RK 13181
MetaNetX MNXR131819
